acyl-lipid omega-(9-4) desaturase
Rhea reaction RHEA:38039

Enzyme classification: EC 1.14.19.12, acyl-lipid omega-(9-4) desaturase
Equation: (9Z,12Z,15Z)-octadecatrienoyl-containing glycerolipid + 2 Fe(II)-[cytochrome b5] + O2 + 2 H(+) = a (5Z,9Z,12Z,15Z)-octadecatetraenoyl-containing glycerolipid + 2 Fe(III)-[cytochrome b5] + 2 H2O
Left side:
- (9Z,12Z,15Z)-octadecatrienoyl-containing glycerolipid [α-linolenoyl-containing glycerolipid]: CHEBI:90078; formula C18H29OR, charge 0; SMILES *C(=O)CCCCCCC/C=C\C/C=C\C/C=C\CC
- O2 [dioxygen]: CHEBI:15379; formula O2, charge 0; SMILES O=O
- 2 x Fe(II)-[cytochrome b5]: GENERIC:10438; reactive part Fe(2+) (CHEBI:29033)
- 2 x H(+) [hydron]: CHEBI:15378; formula H, charge 1; SMILES [H+]
Right side:
- a (5Z,9Z,12Z,15Z)-octadecatetraenoyl-containing glycerolipid [(5Z,9Z,12Z,15Z)-octadecatetraenoyl-containing glycerolipid]: CHEBI:88239; formula C18H27OR, charge 0; SMILES *C(=O)CCC/C=C\CC/C=C\C/C=C\C/C=C\CC
- 2 x Fe(III)-[cytochrome b5]: GENERIC:10439; reactive part Fe(3+) (CHEBI:29034)
- 2 x H2O [water]: CHEBI:15377; formula H2O, charge 0; SMILES O
Reaction SMILES (left to right): *C(=O)CCCCCCC/C=C\C/C=C\C/C=C\CC.[Fe+2].[Fe+2].O=O.[H+].[H+]>>*C(=O)CCC/C=C\CC/C=C\C/C=C\C/C=C\CC.[Fe+3].[Fe+3].[H]O[H].[H]O[H]
Status: approved, chemically balanced.
Gene Ontology function: GO:0102431 acyl-lipid omega-(9-4) desaturase activity
Cross-references: MetaCyc RXN-13857

Enzymes curated in Swiss-Prot (1 proteins, 1 organisms):
- Chlamydomonas reinhardtii (Chlamydomonas smithii): DES, Acyl-lipid omega-13 desaturase (Q2HWK7; experimental; PMID:16267098)

Literature: PMID:16267098
